# S-adenosyl-L-methionine:(2R,3R,5S)-2-(S-pantetheinyl)-carbapenam-3-carboxylate 6-C-methyltransferase
KEGG reaction R13357

## Equation
(2R,3R,5R)-2-(S-Pantetheinyl)-carbapenam-3-carboxylate + 2 S-Adenosyl-L-methionine + Reduced acceptor <=> (2R,3R,5S,6R)-6-(Methyl)-2-(S-pantetheinyl)-carbapenam-3-carboxylate + S-Adenosyl-L-homocysteine + 5'-Deoxyadenosine + L-Methionine + Acceptor

## Compounds
S-Adenosyl-L-methionine (C00019, C15H22N6O5S)
S-Adenosyl-L-homocysteine (C00021, C14H20N6O5S)
Acceptor (C00028)
Reduced acceptor (C00030)
L-Methionine (C00073, C5H11NO2S)
5'-Deoxyadenosine (C05198, C10H13N5O3)
(2R,3R,5R)-2-(S-Pantetheinyl)-carbapenam-3-carboxylate (C22946)
(2R,3R,5S,6R)-6-(Methyl)-2-(S-pantetheinyl)-carbapenam-3-carboxylate (C22947, C19H31N3O7S)

## Substrate-product pairs
(2R,3R,5R)-2-(S-Pantetheinyl)-carbapenam-3-carboxylate / (2R,3R,5S,6R)-6-(Methyl)-2-(S-pantetheinyl)-carbapenam-3-carboxylate (RC03265)

## Pathways
Carbapenem biosynthesis (map00332)
Biosynthesis of secondary metabolites (map01110)

## Enzymes
2-(S-pantetheinyl)-carbapenam-3-carboxylate methyltransferase (EC 2.1.1.394)

## Orthologs
2-(S-pantetheinyl)-carbapenam-3-carboxylate methyltransferase (thnK, K18537)

## Comment
three-step reaction (see R13182+R13414+R13183)
